Automatic matches of the figure's words to Homo sapiens gene names (unchecked): ATM, BNIP3, BCL2, TSC2, RHEB, MTOR, TG

Caption: The main metabolic pathways triggered by chronic brain hypoperfusion (CBH). Hypoxia and starvation occurring during CBH activate several cell pathways. The AMP activated protein kinase (AMPK) pathway is strongly activated during CBH. Increased AMP binds to AMPK, which is phosphorylated by several kinases, such as LKB1. Glucose deprivation increases p53, which stimulates the transcription of sestrin 1/sestrin 2 proteins, which, in turn, enhance the AMPK activation. Reactive oxygen species (ROS)-induced DNA damage increases the ataxia-telengiectasia-mutated (ATM) activity, thus leading to increased p53 and REDD1 transcription. Upon oxidation by ROS, cytosolic ATM forms homodimers and activates AMPK by phosphorylation. CBH-induced calcium overload activate AMPK through calcium calmodulin-dependent kinases. AMPK inhibits mammalian target of rapamycin (mTOR) by acting on the Tsc2 protein. Tsc2 is part of the Tsc1/Tsc2 complex, which converts the guanosine triphosphate (GTP) to guanosine diphosphate (GDP)-bound Rheb, which causes the inhibition of mTOR. In particular, AMPK phosphorylates Tsc2 at two sites, thus enhancing the ability of the Tsc1/Tsc2 complex to block Rheb-dependent mTOR activation. Finally, mTOR inhibition leads to ATG activation. The hypoxia-induced Akt pathway stimulates mTOR by inhibiting Tsc2. This occurs through Akt-dependent phosphorylation of Tsc2, thus inducing its dissociation from the complex Tsc1/Tsc2. This stabilizes Rheb to activate mTOR, thereby inhibiting ATG. The activation of Akt also triggers a phosphorylation cascade, producing various effects. A key protein targeted by Akt is the transcription factor cyclic AMP-responsive element binding protein (CREB), which induces the expression of genes related to cell growth and survival, such as brain derived neurotrophic factor (BDNF) and the anti-apoptotic protein bcl2. Moreover, Akt increases the expression of the alpha subunit of the transcription factor HIF-1, which is essential for hypoxia-inducible factor-1 (HIF-1) transcriptional activity. In turn, HIF-1 regulates the transcription of the genes related to anaerobic metabolism, thus promoting the shift towards the glycolytic metabolism. CBH-induced hypoxia and starvation also activate ATG throughout mechanisms that do not involve mTOR. The hypoxia-induced HIF-1 increases the expression BNIP3, which, via beclin 1, promotes ATG. An increased amount of beclin1 occurs through the c-Jun N-terminal kinase (JNK) pathway under starvation and oxidative stress. Red arrow: increased activity/levels, Blue arrow: decreased activity/levels, Grey arrow: transition.
Paper: Ambiguous Effects of Autophagy Activation Following Hypoperfusion/Ischemia. Michela Ferrucci, et al. Int J Mol Sci. 2018 Sep;19(9):2756. PMC6163197, F2
Pathway figure: Main metabolic pathways triggered by chronic brain hypoperfusion (CBH)
